Reaction: chlorophyllide a (MNXM1108183) + 2 a reduced ferredoxin [iron-sulfur] cluster (MNXM169) + H(+) (MNXM1) + ATP (MNXM3) + H2O (WATER) = 2 an oxidized ferredoxin [iron-sulfur] cluster (MNXM178) + ADP (MNXM40333) + 3-Vinylbacteriochlorophyllide a (MNXM725997) + phosphate (MNXM9)
Mass and charge balanced.

The same reaction in each source database:
- KEGG: Chlorophyllide + 2 Reduced ferredoxin + ATP + H2O + 2 H+ <=> 3-Vinylbacteriochlorophyllide a + 2 Oxidized ferredoxin + ADP + Orthophosphate

Names: 3-vinylbacteriochlorophyllide a:ferredoxin 7,8-oxidoreductase; chlorophyllide a reductase
EC numbers: 1.3.7.15 (chlorophyllide a reductase)
Source identifiers: KEGG R09053
MetaNetX MNXR112505
